BioModels BIOMD0000000721: Graham2013 - Role of osteocytes in targeted bone remodeling

Organism: Homo sapiens
Publication: PMID 23717504
Annotated as: GO:0046849

Compartments: Bone (size 1) BTO:0000140

Species
- Osteocytes (S): symbol Osteocytes__S; initial 180; BTO:0002038
- Pre-Osteoblasts (P): symbol Pre_Osteoblasts__P; initial 0; BTO:0001593
- Osteoblasts (B): symbol Osteoblasts__B; initial 0; BTO:0001593
- Osteoclasts (C): symbol Osteoclasts__C; initial 0; BTO:0000968
- Bone volume (z): symbol Bone_volume__z; initial 100

Reactions
1. Differentiation of Osteoblast to Osteocytes: Osteoblasts (B) => Osteocytes (S)
   modifier: Osteocytes (S)
   rate = Bone * Function_for_reaction_1(alpha_1, Osteoblasts__B, g_31, Osteocytes__S, K_S)
2. Differentiation of MSC cells to Pre-Osteoblast cells: (nothing) => Pre-Osteoblasts (P)
   modifier: Osteocytes (S)
   rate = Bone * Function_for_reaction_2(alpha_2, Osteocytes__S, g_21, K_S, g_22)
3. Proliferation of pre-osteoblasts: (nothing) => Pre-Osteoblasts (P)
   modifier: Osteocytes (S)
   rate = Bone * Function_for_reaction_3(alpha_3, Pre_Osteoblasts__P, g_32, Osteocytes__S, K_S)
   GO:0033687
4. Differentiation of Pre-Osteoblast to mature osteoblast: Pre-Osteoblasts (P) => Osteoblasts (B)
   modifier: Osteoclasts (C) (raises the rate)
   rate = Bone * Function_for_reaction_4(beta_1, Pre_Osteoblasts__P, f_12, Osteoclasts__C, f_14)
5. Apoptosis of pre-osteoblast: Pre-Osteoblasts (P) => (nothing)
   rate = Bone * delta * Pre_Osteoblasts__P
   NCIT:C17557
6. Apoptosis of osteoblasts: Osteoblasts (B) => (nothing)
   rate = Bone * Function_for_reaction_6_and_8(beta_2, Osteoblasts__B, f_23)
   NCIT:C17557
7. Differentiation of pre-osteoclast to osteoclasts: (nothing) => Osteoclasts (C)
   modifiers: Osteocytes (S), Pre-Osteoblasts (P), Osteoblasts (B)
   rate = Bone * Function_for_reaction_7(alpha_4, Osteocytes__S, g_41, Pre_Osteoblasts__P, g_42, epsilon, Osteoblasts__B, g_43, K_S, g_44)
8. Apoptosis of osteoclasts: Osteoclasts (C) => (nothing)
   rate = Bone * Function_for_reaction_6_and_8(beta_3, Osteoclasts__C, f_34)
   NCIT:C17557
9. Resorption of bone: Bone volume (z) => (nothing)
   modifier: Osteoclasts (C) (raises the rate)
   rate = Bone * Function_for_reaction_9(k1, Osteoclasts__C)
10. Formation of bone: (nothing) => Bone volume (z)
   modifier: Osteoblasts (B) (raises the rate)
   rate = Bone * Function_for_reaction_10(k2, Osteoblasts__B)
   NCIT:C53954

Functions
- Function_for_reaction_1(alpha, sub, g, S, K_S) = alpha * sub^g * (1 - S / K_S)
- Function_for_reaction_2(alpha, S, g, K_S, g2) = alpha * S^g * (1 - S / K_S) * g2
- Function_for_reaction_3(alpha, pro, g, S, K_S) = alpha * pro^g * (1 - S / K_S)
- Function_for_reaction_4(beta1, P, f12, C, f14) = beta1 * P^f12 * C^f14
- Function_for_reaction_6_and_8(beta, sub, f) = beta * sub^f
- Function_for_reaction_7(alpha, S, g41, P, g42, epsilon, B, g43, K_S, g44) = alpha * S^g41 * P^g42 * (epsilon + B)^g43 * (1 - S / K_S)^g44
- Function_for_reaction_9(k1, C) = k1 * C
- Function_for_reaction_10(k2, B) = k2 * B

Parameters
alpha_1 = 0.5; alpha_2 = 0.1; alpha_3 = 0.1; beta_1 = 0.1; delta = 0.1; beta_2 = 0.1; alpha_4 = 0.1; K_S = 200; k1 = 0.7; k2 = 0.015445; g_31 = 1; g_21 = 2
g_22 = 1; g_32 = 1; g_41 = 1; g_42 = 1; g_43 = -1; g_44 = 1; f_12 = 1; f_14 = 1; f_23 = 1; f_34 = 1; epsilon = 1; beta_3 = 0.1
rho = 20

Initial assignments
- Osteocytes__S = K_S - rho